Cyanoamino acid metabolism in an organism that the file does not name
Subsystem of OptFlux repository model iWV1314, a genome-scale metabolic model of an organism that the file does not name. It holds 6 reactions and 3 genes.

1. Nitrilase, EC 3.5.5.1
   gamma-amino-gamma-cyanobutanoate_C5H8N2O2 -> NH3_H3N + L-glutamate_C5H9NO4  (cytosol)
   Genes: AO090003000470

2. Nitrilase, EC 3.5.5.1
   gamma-amino-gamma-cyanobutanoate_C5H8N2O2 -> NH3_H3N + L-glutamate_C5H9NO4  (cytosol)
   Genes: AO090020000571

3. Nitrilase, EC 3.5.5.1
   alpha-aminopropiononitrile_C3H6N2 -> L-alanine_C3H7NO2 + NH3_H3N  (cytosol)
   Genes: AO090020000385

4. Nitrilase, EC 3.5.5.1
   alpha-aminopropiononitrile_C3H6N2 -> L-alanine_C3H7NO2 + NH3_H3N  (cytosol)
   Genes: AO090003000470

5. Nitrilase, EC 3.5.5.1
   alpha-aminopropiononitrile_C3H6N2 -> L-alanine_C3H7NO2 + NH3_H3N  (cytosol)
   Genes: AO090020000571

6. Nitrilase, EC 3.5.5.1
   gamma-amino-gamma-cyanobutanoate_C5H8N2O2 -> NH3_H3N + L-glutamate_C5H9NO4  (cytosol)
   Genes: AO090020000385

Genes: AO090003000470, AO090020000571, AO090020000385